RHEA:13589: methylcrotonoyl-CoA carboxylase

Enzyme classification: EC 6.4.1.4, methylcrotonoyl-CoA carboxylase
Equation: 3-methylbut-2-enoyl-CoA + hydrogencarbonate + ATP = 3-methyl-(2E)-glutaconyl-CoA + ADP + phosphate + H(+)
Left side:
- 3-methylbut-2-enoyl-CoA [3-methylbut-2-enoyl-CoA(4−)]: CHEBI:57344; formula C26H38N7O17P3S, charge -4; SMILES CC(C)=CC(=O)SCCNC(=O)CCNC(=O)[C@H](O)C(C)(C)COP(=O)([O-])OP(=O)([O-])OC[C@H]1O[C@@H](n2cnc3c(N)ncnc32)[C@H](O)[C@@H]1OP(=O)([O-])[O-]
- hydrogencarbonate: CHEBI:17544; formula CHO3, charge -1; SMILES O=C([O-])O
- ATP [ATP(4−)]: CHEBI:30616; formula C10H12N5O13P3, charge -4; SMILES Nc1ncnc2c1ncn2[C@@H]1O[C@H](COP(=O)([O-])OP(=O)([O-])OP(=O)([O-])[O-])[C@@H](O)[C@H]1O
Right side:
- 3-methyl-(2E)-glutaconyl-CoA [trans-3-methylglutaconyl-CoA(5−)]: CHEBI:57346; formula C27H37N7O19P3S, charge -5; SMILES C/C(=C\C(=O)SCCNC(=O)CCNC(=O)[C@H](O)C(C)(C)COP(=O)([O-])OP(=O)([O-])OC[C@H]1O[C@@H](n2cnc3c(N)ncnc32)[C@H](O)[C@@H]1OP(=O)([O-])[O-])CC(=O)[O-]
- ADP [ADP(3−)]: CHEBI:456216; formula C10H12N5O10P2, charge -3; SMILES Nc1ncnc2c1ncn2[C@@H]1O[C@H](COP(=O)([O-])OP(=O)([O-])[O-])[C@@H](O)[C@H]1O
- phosphate [hydrogenphosphate]: CHEBI:43474; formula HO4P, charge -2; SMILES O=P([O-])([O-])O
- H(+) [hydron]: CHEBI:15378; formula H, charge 1; SMILES [H+]
Reaction SMILES (left to right): CC(C)=CC(=O)SCCNC(=O)CCNC(=O)[C@H](O)C(C)(C)COP(=O)([O-])OP(=O)([O-])OC[C@H]1O[C@@H](N2C=NC3=C2N=CN=C3N)[C@H](O)[C@@H]1OP(=O)([O-])[O-].O=C([O-])O.NC1=NC=NC2=C1N=CN2[C@@H]1O[C@H](COP(=O)([O-])OP(=O)([O-])OP(=O)([O-])[O-])[C@@H](O)[C@H]1O>>C/C(=C\C(=O)SCCNC(=O)CCNC(=O)[C@H](O)C(C)(C)COP(=O)([O-])OP(=O)([O-])OC[C@H]1O[C@@H](N2C=NC3=C2N=CN=C3N)[C@H](O)[C@@H]1OP(=O)([O-])[O-])CC(=O)[O-].NC1=NC=NC2=C1N=CN2[C@@H]1O[C@H](COP(=O)([O-])OP(=O)([O-])[O-])[C@@H](O)[C@H]1O.O=P([O-])([O-])O.[H+]
Status: approved, chemically balanced.
Gene Ontology function: GO:0004485 methylcrotonoyl-CoA carboxylase activity
Cross-references: MetaCyc METHYLCROTONYL-COA-CARBOXYLASE-RXN; Reactome R-HSA-70773.9; Reactome R-HSA-508308.7; KEGG R04138

Enzymes curated in Swiss-Prot (14 proteins, 9 organisms):
- Homo sapiens (Human): MCCC1, Methylcrotonoyl-CoA carboxylase subunit alpha, mitochondrial (Q96RQ3; experimental; PMID:17360195, PMID:32561715); MCCC2, Methylcrotonoyl-CoA carboxylase beta chain, mitochondrial (Q9HCC0; experimental; PMID:17360195)
- Arabidopsis thaliana (Mouse-ear cress): MCCA, Methylcrotonoyl-CoA carboxylase subunit alpha, mitochondrial (Q42523); MCCB, Methylcrotonoyl-CoA carboxylase beta chain, mitochondrial (Q9LDD8)
- Caenorhabditis elegans: mccc-2, Probable methylcrotonoyl-CoA carboxylase beta chain, mitochondrial (P34385; by similarity)
- Dictyostelium discoideum (Social amoeba): mccA, Methylcrotonoyl-CoA carboxylase subunit alpha, mitochondrial (Q54KE6); mccb, Methylcrotonoyl-CoA carboxylase beta chain, mitochondrial (Q8T2J9)
- Drosophila melanogaster (Fruit fly): Mccc2, Probable methylcrotonoyl-CoA carboxylase beta chain, mitochondrial (Q9V9A7)
- Glycine max (Soybean) (Glycine hispida): MCCA, Methylcrotonoyl-CoA carboxylase subunit alpha, mitochondrial (Q42777)
- Mus musculus (Mouse): Mccc2, Methylcrotonoyl-CoA carboxylase beta chain, mitochondrial (Q3ULD5); Mccc1, Methylcrotonoyl-CoA carboxylase subunit alpha, mitochondrial (Q99MR8; by similarity)
- Oryza sativa subsp. japonica (Rice): MCCA, Methylcrotonoyl-CoA carboxylase subunit alpha, mitochondrial (Q2QMG2)
- Rattus norvegicus (Rat): Mccc1, Methylcrotonoyl-CoA carboxylase subunit alpha, mitochondrial (Q5I0C3; by similarity); Mccc2, Methylcrotonoyl-CoA carboxylase beta chain, mitochondrial (Q5XIT9)

Literature: PMID:17360195, PMID:8161223, PMID:12231881
